A compound

## Properties
Formula: C6H12O5
Exact mass: 164.0685
Mol weight: 164.16

## Reactions
L-Rhamnose <=> this compound (R02438)
this compound + NAD+ <=> L-Rhamnono-1,4-lactone + NADH + H+ (R03942, EC 1.1.1.173)

## Pathways
Fructose and mannose metabolism (map00051)
Metabolic pathways (map01100)
Microbial metabolism in diverse environments (map01120)

This compound is L-Rhamnofuranose.
KEGG compound C02431

## Cross-references
PubChem: 5458
NIKKAJI: J2.367.210C
